MNXR106186: Resistance-Nodulation-Cell Division (RND)

Reaction: hydrogencarbonate (MNXM1094693) [side 1] + S-glutathionyl-ethacrynic-acid (MNXM162248) [side 1] + Prostaglandin E3 (MNXM740256) [side 2] = hydrogencarbonate (MNXM1094693) [side 2] + S-glutathionyl-ethacrynic-acid (MNXM162248) [side 2] + Prostaglandin E3 (MNXM740256) [side 1]
Mass and charge balanced. Transport between compartments.
Compounds:
- hydrogencarbonate (MNXM1094693; chebi:17544), CHO3, charge -1, SMILES [H]OC(=O)[O-]
- S-glutathionyl-ethacrynic-acid (MNXM162248; biggM:HC02201), C23H27Cl2N3O9S, charge 0, SMILES C=C(CC)C(=O)C1=C(Cl)C(Cl)=C(OCC(=O)SC[C@H](NC(=O)CC[C@H](N)C(=O)O)C(=O)NCC(=O)O)C=C1
- Prostaglandin E3 (MNXM740256; biggM:HC02213), C20H29O5, charge -1, SMILES CC/C=C\C[C@H](O)C=C[C@H]1[C@H](O)CC(=O)[C@@H]1C/C=C\CCCC(=O)[O-]
EC numbers: 2.A.60.1.5

The same reaction in each source database:
- BiGG r2289 (Resistance-Nodulation-Cell Division (RND)): Bicarbonate [extracellular] + S-glutathionyl-ethacrynic-acid [extracellular] + Prostaglandin E3 [cytosol] = Bicarbonate [cytosol] + S-glutathionyl-ethacrynic-acid [cytosol] + Prostaglandin E3 [extracellular]
